EC 1.5.1.44: festuclavine dehydrogenase (BRENDA)
Reaction: festuclavine + NAD+ = 6,8-dimethyl-6,7-didehydroergoline + NADH + H+
Class: Oxidoreductases > Acting on the CH-NH group of donors > With NAD+ or NADP+ as acceptor
Synonyms: EasA, EasG, ergot alkaloid biosynthetic protein G, festuclavine synthase, festuclavine synthase I, festuclavine synthase II, FgaFS, ifgF1, ifgF2, isofumigaclavine biosynthesis cluster A protein F1, isofumigaclavine biosynthesis cluster A protein F2
MetaCyc pathways: fumigaclavine biosynthesis

Protein:
- Aspergillus fumigatus, Aspergillus fumigatus Af293, Claviceps purpurea, Penicillium camemberti, Penicillium camemberti DSM 1233, Penicillium griseofulvum [Cheng 2010, Xie 2011, Wallwey 2010, Matuschek 2011, Matuschek 2012, Gerhards 2017, Martin 2017]
- A0A0A2J928; Penicillium expansum [Martin 2017]
- A0A1V6SJK0; Penicillium steckii [Martin 2017]
- easG (Q4WZ69) (Aspergillus fumigatus); Aspergillus fumigatus, Aspergillus fumigatus Af293, Aspergillus fumigatus ATCC MYA-4609, Aspergillus fumigatus CBS 101355, Aspergillus fumigatus FGSC A1100 [Martin 2017]
- I6U936; Penicillium commune, Penicillium commune NRRL2033 [Matuschek 2012, Gerhards 2017, Martin 2017]
- ifgF1 (W6QRI9); Penicillium roqueforti, Penicillium roqueforti FM164 [Gerhards 2017]
- ifgF2 (W6Q1E9), ifgF1 (W6QRI9); Penicillium roqueforti, Penicillium roqueforti FM164 [Martin 2017]

Natural substrates and products:
- 6,8-dimethyl-6,7-didehydroergoline + NADH + H+ -> festuclavine + NAD+; Penicillium camemberti, Penicillium commune, Penicillium roqueforti, Penicillium roqueforti FM164, Penicillium camemberti DSM 1233, Penicillium griseofulvum, Aspergillus fumigatus, Penicillium expansum, Penicillium steckii, Aspergillus fumigatus CBS 101355, Aspergillus fumigatus ATCC MYA-4609, Aspergillus fumigatus FGSC A1100, Aspergillus fumigatus Af293 [Gerhards 2017, Martin 2017]

Substrates and products:
- in the absence of reduced glutathione, agroclavine synthase EasG also converts chanoclavine-I aldehyde to pyroclavine and festuclavine in the presence of the old yellow enzyme FgaOx3 and NADPH; Claviceps purpurea [Matuschek 2012]
- 6,8-dimethyl-6,7-didehydroergoline + NADH + H+ <=> festuclavine + NAD+; Aspergillus fumigatus [Xie 2011]
- chanoclavine-I aldehyde + NADH + H+ -> festuclavine + NAD+ (festuclavine synthase FgaFS and the old yellow enzyme FgaOx3 from Aspergillus fumigatus catalyse the formation of festuclavine by two reduction steps); Aspergillus fumigatus, Penicillium commune, Aspergillus fumigatus Af293, Penicillium commune NRRL2033 [Matuschek 2012]
- chanoclavine-I aldehyde + NADH + H+ -> festuclavine + NAD+ (the reaction occurs in the presence of the old yellow enzyme FgaOx3); Aspergillus fumigatus, Aspergillus fumigatus Af293 [Wallwey 2010]
- chanoclavine-I aldehyde + NADH + H+ -> festuclavine + NAD+ (this reaction occurs in the presence of the old yellow enzyme FgaOx3. Together with GSH and NADPH, the enzyme also catalyses the conversion of chanoclavine-I aldehyde to agroclavine in the absence of the old yellow enzyme FgaOx3); Aspergillus fumigatus [Matuschek 2011]
- festuclavine + NAD+ <=> 6,8-dimethyl-6,7-didehydroergoline + NADH + H+; Aspergillus fumigatus [Cheng 2010]

Cofactors:
- NADH; Penicillium camemberti, Penicillium commune, Penicillium roqueforti, Penicillium griseofulvum, Aspergillus fumigatus, Penicillium expansum, Penicillium steckii [Gerhards 2017, Martin 2017]

Activators (+):
- FgaOx3Pr3 (the enzyme shows high homology to old yellow enzymes (OYEs) involved in the ergot alkaloid biosynthesis, but it is found outside the two clusters. Biochemical characterisation of this enzyme, named FgaOx3Pr3, shows that it can indeed catalyse the formation of festuclavine in the presence of a festuclavine synthase FgaFS, as had been observed for other OYEs in ergot alkaloid biosynthesis. It works as a reaction enhancer with festuclavine synthase (EasG, festuclavine dehydrogenase) and chanoclavine-I dehydrogenase (ChaDH). FgaOx3Pr3 is a better reaction partner for agroclavine synthase EasG than glutahione (GSH). Identification of an additional OYE homologue, FgaOx3Pr3. This unique OYE not only fulfils the same function as its orthologues from Aspergillus fumigatus and Penicillium commune in the formation of festuclavine but it also enhances the enzyme activities of several SDRs for the conversion of 1 to 2 tremendously. Kinetic studies reveal that this enhancement is contributes by reduction of the product inhibition postulated for the chanoclavine-I dehydrogenase); Penicillium camemberti, Penicillium commune, Penicillium roqueforti [Gerhards 2017]

Function:
- evolution (organization of the clavine gene clusters in different species, e.g. clusters A and B of isofumigaclavine in Penicillium roqueforti, overview); Penicillium roqueforti [Martin 2017]
- evolution (organization of the clavine gene clusters in different species, e.g. fumigaclavine A gene cluster of Penicillium commune, overview); Penicillium commune [Martin 2017]
- evolution (organization of the clavine gene clusters in different species, e.g. fumigaclavine C gene cluster in Neosartorya fumigata, overview); Aspergillus fumigatus [Martin 2017]
- evolution (organization of the clavine gene clusters in different species, overview); Penicillium camemberti [Martin 2017]
- malfunction (accumulation of prenylated intermediates and lack of fumigaclavine A formation has been reported in mutants of Neosartorya fumigata disrupted in the festuclavine hydroxylase); Aspergillus fumigatus [Martin 2017]
- metabolism (clavine and lysergic acid-containing alkaloids derive from the condensation of tryptophan and dimethylallylpyrophosphate (DMA-PP), catalyzed by the first enzyme of the pathway, named dimethylallyltryptophan synthase (DMATS). This results in the formation of tricyclic intermediates, the most relevant being chanoclavine I and chanoclavine I aldehyde, which the branch point intermediate for the formation of different types of alkaloids. Chanoclavine I aldehyde, is later cyclized to form the tetracyclic ergoline nucleus. The ergoline structure constitutes the nucleus of festuclavine, agroclavine, elymoclavine, pyroclavine and their derivatives. In agroclavine and elymoclavine, there is a double bond between carbons C-8 and C-9, whereas in festuclavine this double bond is not present. Pyroclavine, an C-8 stereoisomer (carbons 8R/9S) of festuclavine (carbon 8S/9S), is also present in cultures of some of the clavine alkaloids producers. The late steps of the biosynthesis of fumigaclavine alkaloids involve the oxidation of festuclavine to 9-hydroxyfestuclavine (named fumigaclavine B) and later the acetylation of fumigaclavine B to fumigaclavine A); Penicillium griseofulvum, Penicillium camemberti, Penicillium commune, Penicillium expansum, Penicillium steckii [Martin 2017]
- metabolism (clavine and lysergic acid-containing alkaloids derive from the condensation of tryptophan and dimethylallylpyrophosphate (DMA-PP), catalyzed by the first enzyme of the pathway, named dimethylallyltryptophan synthase (DMATS). This results in the formation of tricyclic intermediates, the most relevant being chanoclavine I and chanoclavine I aldehyde, which the branch point intermediate for the formation of different types of alkaloids. Chanoclavine I aldehyde, is later cyclized to form the tetracyclic ergoline nucleus. The ergoline structure constitutes the nucleus of festuclavine, agroclavine, elymoclavine, pyroclavine and their derivatives. In agroclavine and elymoclavine, there is a double bond between carbons C-8 and C-9, whereas in festuclavine this double bond is not present. Pyroclavine, an C-8 stereoisomer (carbons 8R/9S) of festuclavine (carbon 8S/9S), is also present in cultures of some of the clavine alkaloids producers. The late steps of the biosynthesis of fumigaclavine alkaloids involve the oxidation of festuclavine to 9-hydroxyfestuclavine (named fumigaclavine B) and later the acetylation of fumigaclavine B to fumigaclavine A. Comparison of the synthetic pathway of isofumigaclavine A in Penicillium roqueforti and fumigaclavine C in Neosartorya fumigata); Penicillium roqueforti [Martin 2017]
- metabolism (clavine and lysergic acid-containing alkaloids derive from the condensation of tryptophan and dimethylallylpyrophosphate (DMA-PP), catalyzed by the first enzyme of the pathway, named dimethylallyltryptophan synthase (DMATS). This results in the formation of tricyclic intermediates, the most relevant being chanoclavine I and chanoclavine I aldehyde, which the branch point intermediate for the formation of different types of alkaloids. Chanoclavine I aldehyde, is later cyclized to form the tetracyclic ergoline nucleus. The ergoline structure constitutes the nucleus of festuclavine, agroclavine, elymoclavine, pyroclavine and their derivatives. In agroclavine and elymoclavine, there is a double bond between carbons C-8 and C-9, whereas in festuclavine this double bond is not present. Pyroclavine, an C-8 stereoisomer (carbons 8R/9S) of festuclavine (carbon 8S/9S), is also present in cultures of some of the clavine alkaloids producers. The late steps of the biosynthesis of fumigaclavine alkaloids involve the oxidation of festuclavine to 9-hydroxyfestuclavine (named fumigaclavine B) and later the acetylation of fumigaclavine B to fumigaclavine A. Finally, in Neosartorya fumigata, there is a step that involves the prenylation of fumigaclavine A to form fumigaclavine C. Comparison of the synthetic pathway of isofumigaclavine A in Penicillium roqueforti and fumigaclavine C in Neosartorya fumigata); Aspergillus fumigatus [Martin 2017]
- physiological function (gene ifgF1 encodes a festuclavine synthase that is involved in the conversion of chanoclavine I aldehyde into festuclavine); Penicillium roqueforti [Martin 2017]

Variants:
- F176Y (the mutant produces agroclavine from chanoclavine-I aldehyde); Aspergillus fumigatus [Cheng 2010]
- Y178F (the activity of the mutant is not qualitatively different from wild type enzyme); Aspergillus fumigatus [Cheng 2010]

Subunits:
- monomer (1 * 30000, His6-tagged enzyme, SDS-PAGe); Aspergillus fumigatus, Penicillium commune [Wallwey 2010, Matuschek 2012]
- monomer (1 * 32600, His6-tagged enzyme, calculated from amino acid sequence); Aspergillus fumigatus, Penicillium commune [Matuschek 2012]
- monomer (1 * 33300, calculated from amino acid sequence); Aspergillus fumigatus [Wallwey 2010]
- tetramer (4 * 28300, recombinant His-tagged enzyme, SDS-PAGE); Penicillium camemberti [Gerhards 2017]

Molecular weight:
- 122900 Da (recombinant His-tagged enzyme, gel filtration); Penicillium camemberti [Gerhards 2017]
- 30000 Da (1 * 30000, His6-tagged enzyme, SDS-PAGe); Aspergillus fumigatus, Penicillium commune [Wallwey 2010, Matuschek 2012]
- 32600 Da (1 * 32600, His6-tagged enzyme, calculated from amino acid sequence); Aspergillus fumigatus, Penicillium commune [Matuschek 2012]
- 33300 Da (1 * 33300, calculated from amino acid sequence); Aspergillus fumigatus [Wallwey 2010]

pH optimum:
- 7.5 (assay at); Penicillium camemberti, Penicillium commune, Penicillium roqueforti [Gerhards 2017]

Temperature optimum:
- 30 °C (assay at); Penicillium camemberti, Penicillium commune, Penicillium roqueforti [Gerhards 2017]

Cloning:
- expressed in Escherichia coli XL1 Blue MRF cells; Aspergillus fumigatus, Penicillium commune [Wallwey 2010, Matuschek 2012]
- gene fgaFS, cloning and recombinant expression of His-tagged enzyme in Escherichia coli; Penicillium camemberti [Gerhards 2017]

Purification:
- Ni-NTA agarose column chromatography; Aspergillus fumigatus [Wallwey 2010]
- Ni-NTA agarose column chromatography and HisPur Cobalt resin column chromatography; Aspergillus fumigatus, Penicillium commune [Matuschek 2012]
- recombinant His-tagged enzyme from Escherichia coli; Penicillium camemberti [Gerhards 2017]

Names used:
- EasA; Aspergillus fumigatus [Cheng 2010]
- EasG; Claviceps purpurea, Aspergillus fumigatus [Matuschek 2012, Martin 2017]
- ergot alkaloid biosynthetic protein G (UniProt); Aspergillus fumigatus [Martin 2017]
- festuclavine synthase; Aspergillus fumigatus, Penicillium commune, Penicillium camemberti, Penicillium roqueforti [Cheng 2010, Xie 2011, Wallwey 2010, Matuschek 2011, Matuschek 2012, Gerhards 2017, Martin 2017]
- festuclavine synthase I; Penicillium roqueforti [Martin 2017]
- festuclavine synthase II; Penicillium roqueforti [Martin 2017]
- FgaFS; Aspergillus fumigatus, Penicillium commune, Penicillium camemberti, Penicillium roqueforti [Xie 2011, Wallwey 2010, Matuschek 2011, Matuschek 2012, Gerhards 2017, Martin 2017]
- FgaFS (UniProt); Penicillium commune [Martin 2017]
- ifgF1; Penicillium roqueforti [Martin 2017]
- ifgF2; Penicillium roqueforti [Martin 2017]
- isofumigaclavine biosynthesis cluster A protein F1 (UniProt); Penicillium roqueforti [Martin 2017]
- isofumigaclavine biosynthesis cluster A protein F2 (UniProt); Penicillium roqueforti [Martin 2017]

References:
[Cheng 2010] Cheng, J.; Coyle, C.; Panaccione, D.; O’Connor, S. Controlling a structural branch point in ergot alkaloid biosynthesis (2010), J. Am. Chem. Soc., 132, 12835-12837.
[Xie 2011] Xie, X.; Wallwey, C.; Matuschek, M.; Steinbach, K.; Li, S.M. Formyl migration product of chanoclavine-I aldehyde in the presence of the old yellow enzyme FgaOx3 from Aspergillus fumigatus: a NMR structure elucidation (2011), Magn. Reson. Chem., 49, 678-681.
[Wallwey 2010] Wallwey, C.; Matuschek, M.; Xie, X.; Li, S. Ergot alkaloid biosynthesis in Aspergillus fumigatus: Conversion of chanoclavine-I aldehyde to festuclavine by the festuclavine synthase FgaFS in the presence of the old yellow enzyme FgaOx3 (2010), Org. Biomol. Chem., 8, 3500-3508.
[Matuschek 2011] Matuschek, M.; Wallwey, C.; Xie, X.; Li, S.M. New insights into ergot alkaloid biosynthesis in Claviceps purpurea: an agroclavine synthase EasG catalyses, via a non-enzymatic adduct with reduced glutathione, the conversion of chanoclavine-I aldehyde to agroclavine (2011), Org. Biomol. Chem., 9, 4328-4335.
[Matuschek 2012] Matuschek, M.; Wallwey, C.; Wollinsky, B.; Xie, X.; Li, S. In vitro conversion of chanoclavine-I aldehyde to the stereoisomers festuclavine and pyroclavine controlled by the second reduction step (2012), RSC Adv., 2, 3662-3669.
[Gerhards 2017] Gerhards, N.; Li, S.M. A bifunctional old yellow enzyme from Penicillium roqueforti is involved in ergot alkaloid biosynthesis (2017), Org. Biomol. Chem., 15, 8059-8071 .
[Martin 2017] Martin, J.F.; Alvarez-Alvarez, R.; Liras, P. Clavine alkaloids gene clusters of Penicillium and related fungi evolutionary combination of prenyltransferases, monooxygenases and dioxygenases (2017), Genes (Basel), 8, 342 .